1D-myo-inositol 1-phosphate(2-) (Homo sapiens): relations recorded in Recon X
These relations were computed from reaction records, so a cited paper may support only one of the underlying steps.

1D-myo-inositol 1-phosphate(2-) is produced from 1-phosphatidyl-1D-myo-inositol(1-) [PMID 1644792, 2167438, 7607669, 7612006, 7633416, 7789993 and 16 more]; 1D-myo-inositol 1,4-bisphosphate(4-) [PMID 2906139]; D-glucopyranose 6-phosphate(2-) [PMID 12941308]; myo-inositol 1,3-bisphosphate [PMID 2906139].
1D-myo-inositol 1-phosphate(2-) is used to produce myo-inositol [PMID 1377913, 2906139, 9322233].